# N-(5-amino-5-carboxypentanoyl)-L-cysteinyl-D-valine synthase (SCATT_56840, UniProt F8JTW5)

Organism: not recorded

## Reactions catalysed
L-2-Aminoadipate + L-Valine + L-Cysteine + 3 Adenosine triphosphate + Water <=> delta-(L-2-Aminoadipyl)-L-cysteinyl-D-valine + 3 Adenosine monophosphate + 3 Pyrophosphate